IMP biosynthesis via de novo pathway in Pediococcus pentosaceus (strain ATCC 25745 / CCUG 21536 / LMG 10740 / 183-1w)

Class: Purine metabolism

Sub-pathway: 5-amino-1-(5-phospho-D-ribosyl)imidazole-4-carboxamide from 5-amino-1-(5-phospho-D-ribosyl)imidazole-4-carboxylate
Step 1 of 2: Phosphoribosylaminoimidazole-succinocarboxamide synthase, gene purC (PEPE_1465), UniProt Q03E76, EC 6.3.2.6
  5-amino-1-(5-phospho-D-ribosyl)imidazole-4-carboxylate + L-aspartate + ATP = (2S)-2-[5-amino-1-(5-phospho-beta-D-ribosyl)imidazole-4-carboxamido]succinate + ADP + phosphate + 2 H(+) [RHEA:22628]
  Evidence for the pathway: by sequence model

Sub-pathway: 5-formamido-1-(5-phospho-D-ribosyl)imidazole-4-carboxamide from 5-amino-1-(5-phospho-D-ribosyl)imidazole-4-carboxamide (10-formyl THF route)
Step 1 of 1: Bifunctional purine biosynthesis protein PurH, gene purH (PEPE_1458), UniProt Q03E83, EC 2.1.2.3, 3.5.4.10
  (6R)-10-formyltetrahydrofolate + 5-amino-1-(5-phospho-beta-D-ribosyl)imidazole-4-carboxamide = 5-formamido-1-(5-phospho-D-ribosyl)imidazole-4-carboxamide + (6S)-5,6,7,8-tetrahydrofolate [RHEA:22192]
  IMP + H2O = 5-formamido-1-(5-phospho-D-ribosyl)imidazole-4-carboxamide [RHEA:18445]
  Evidence for the pathway: by sequence model

Sub-pathway: IMP from 5-formamido-1-(5-phospho-D-ribosyl)imidazole-4-carboxamide
Step 1 of 1: Bifunctional purine biosynthesis protein PurH, gene purH (PEPE_1458), UniProt Q03E83, EC 2.1.2.3, 3.5.4.10
  (6R)-10-formyltetrahydrofolate + 5-amino-1-(5-phospho-beta-D-ribosyl)imidazole-4-carboxamide = 5-formamido-1-(5-phospho-D-ribosyl)imidazole-4-carboxamide + (6S)-5,6,7,8-tetrahydrofolate [RHEA:22192]
  IMP + H2O = 5-formamido-1-(5-phospho-D-ribosyl)imidazole-4-carboxamide [RHEA:18445]
  Evidence for the pathway: by sequence model
